Pathway figure: A6 integrin is the upstream regulator of the IGF-1R signaling pathway that enables low levels of caspase-3 activation to signal lens epithelial cell differentiation initiation
Paper: α6 Integrin Transactivates Insulin-like Growth Factor Receptor-1 (IGF-1R) to Regulate Caspase-3-mediated Lens Epithelial Cell Differentiation Initiation. Subhasree Basu, et al. J Biol Chem. 2014 Feb 14;289(7):3842-3855. PMC3924254, F7
Text mining of the figure suggests these Homo sapiens genes: IGF1R, SRC, CHIAP1, XIAP

Caption: α6 integrin is the upstream regulator of the IGF-1R signaling pathway that enables low levels of caspase-3 activation to signal lens epithelial cell differentiation initiation. Differentiation initiation of lens epithelial cells require low levels of caspase-3 activity that are induced downstream of the canonical mitochondrial death pathway, which acts as a molecular switch in inducing lens epithelial cell differentiation initiation. Previous studies have shown that an IGF-1R/NFκB (p65/p50 complex)-mediated survival signal regulates the level of caspase-3 activity for its role in lens differentiation. Here we show that α6 integrin transactivates IGF-1R to regulate the level of caspase-3 activity through the induction of survival proteins in the Bcl-2 (Bcl-2 and Bcl XL) and IAP families (ch-IAP-1, X-IAP, and survivin). This pathway allows caspase-3 to play a non-apoptotic role in lens epithelial cell differentiation initiation. Our findings show a novel role for the α6 integrin/IGF-1R coordinated survival signal in lens differentiation by modulating the activation of caspase-3.
